L-leucine biosynthesis in Frankia alni (strain DSM 45986 / CECT 9034 / ACN14a)

Class: Amino-acid biosynthesis

Sub-pathway: L-leucine from 3-methyl-2-oxobutanoate
Step 2 of 4: 3-isopropylmalate dehydratase large subunit, gene leuC (FRAAL5829), UniProt Q0RDK7, EC 4.2.1.33
  (2R,3S)-3-isopropylmalate = (2S)-2-isopropylmalate [RHEA:32287]
  Cofactors: [4Fe-4S] cluster
  Function: Catalyzes the isomerization between 2-isopropylmalate and 3-isopropylmalate, via the formation of 2-isopropylmaleate.
  Evidence for the pathway: by sequence model
Step 2 of 4: 3-isopropylmalate dehydratase small subunit, gene leuD (FRAAL5828), UniProt Q0RDK8, EC 4.2.1.33
  (2R,3S)-3-isopropylmalate = (2S)-2-isopropylmalate [RHEA:32287]
  Function: Catalyzes the isomerization between 2-isopropylmalate and 3-isopropylmalate, via the formation of 2-isopropylmaleate.
  Evidence for the pathway: by sequence model
